quercetin gentiotetraside biosynthesis

5 reactions in ModelSEED biochemistry, ordered through shared intermediates.

1. RXN1F-462.c (rxn26525): Quercetin + UDP-GLUCOSE <=> UDP + 2 H+ + glucosyl 3-quercetin. EC 2.4.1.91
2. quercetin-3-glucoside 1,6-glucosyltransferase (rxn47382): UDP-glucose + glucosyl 3-quercetin <=> UDP + H+ + quercetin-3-gentiobioside. dG'0 -3.0 +/- 0.6 kcal/mol (eQuilibrator)
3. quercetin-3-gentiobioside 1,6-glucosyltransferase (rxn48287): UDP-glucose + quercetin-3-gentiobioside <=> UDP + H+ + quercetin-3-gentiotrioside. dG'0 -3.0 +/- 0.6 kcal/mol (eQuilibrator)
4. quercetin-3-gentiotioside 1,6-glucosyltransferase (rxn42879): UDP-glucose + quercetin-3-gentiotrioside <=> UDP + H+ + quercetin-3-gentiotetraside. dG'0 -3.0 +/- 0.6 kcal/mol (eQuilibrator)
5. flavonol 3-O-glucosyltransferase (rxn36718): UDP-glucose + Quercetin <=> UDP + 2 H+ + glucosyl 3-quercetin. EC 2.4.1.91

Classes: Flavonol Biosynthesis; Flavonoid Biosynthesis; Phenylpropanoid Derivative Biosynthesis; Secondary Metabolite Biosynthesis